Pathway: tetrahydrofolate interconversion
Organism: Maricaulis maris (strain MCS10) (Caulobacter maris)

Class: One-carbon metabolism

Member: Formate--tetrahydrofolate ligase, gene fhs (Mmar10_1412), UniProt Q0APT3, EC 6.3.4.3
  (6S)-5,6,7,8-tetrahydrofolate + formate + ATP = (6R)-10-formyltetrahydrofolate + ADP + phosphate [RHEA:20221]
  Evidence for the pathway: by sequence model
Member: Bifunctional protein FolD, gene folD (Mmar10_0051), UniProt Q0ATP0, EC 1.5.1.5, 3.5.4.9
  (6R)-5,10-methylene-5,6,7,8-tetrahydrofolate + NADP(+) = (6R)-5,10-methenyltetrahydrofolate + NADPH [RHEA:22812]
  (6R)-5,10-methenyltetrahydrofolate + H2O = (6R)-10-formyltetrahydrofolate + H(+) [RHEA:23700]
  Evidence for the pathway: by sequence model
Member: Serine hydroxymethyltransferase, gene glyA (Mmar10_1537), UniProt Q0APF8, EC 2.1.2.1
  (6R)-5,10-methylene-5,6,7,8-tetrahydrofolate + glycine + H2O = (6S)-5,6,7,8-tetrahydrofolate + L-serine [RHEA:15481]
  Cofactors: pyridoxal 5'-phosphate
  Location: Cytoplasm
  Evidence for the pathway: by sequence model
